MNXR196720: premithramycin B monooxygenase

Reaction: Premithramycin B (MNXM1372565) + 2 H(+) (MNXM1) + O2 (MNXM735438) + NADPH (MNXM738702) = premithramycin B lactone (MNXM1372608) + NADP(+) (MNXM5) + H2O (WATER)
Mass and charge balanced.
Compounds:
- Premithramycin B (MNXM1372565; seedM:cpd09141), C53H71O24, charge -1, SMILES CO[C@@H]1C(=O)C(C(C)=O)=C([O-])[C@@]2(O[C@H]3C[C@@H](O[C@H]4C[C@@H](O[C@H]5C[C@](C)(O)[C@H](O)[C@@H](C)O5)[C@@H](O)[C@@H](C)O4)[C@H](O)[C@@H](C)O3)C(=O)C3=C(C=C4C=C(O[C@H]5C[C@@H](O[C@H]6C[C@@H](O)[C@H](O)[C@@H](C)O6)[C@H](O)[C@@H](C)O5)C(C)=C(O)C4=C3O)C[C@@H]12
- H(+) (MNXM1; mnx:PROTON), H, charge 1, SMILES [H+]
- O2 (MNXM735438; chebi:15379), O2, charge 0, SMILES O=O
- NADPH (MNXM738702; chebi:57783), C21H26N7O17P3, charge -4, SMILES NC(=O)C1=CN([C@@H]2O[C@H](COP(=O)([O-])OP(=O)([O-])OC[C@H]3O[C@@H](N4C=NC5=C4N=CN=C5N)[C@H](OP(=O)([O-])[O-])[C@@H]3O)[C@@H](O)[C@H]2O)C=CC1
- premithramycin B lactone (MNXM1372608; seedM:cpd24312), C53H72O25, charge 0, SMILES CO[C@@H]1C(O)=C(C(C)=O)OC(=O)[C@@]2(O[C@H]3C[C@@H](O[C@H]4C[C@@H](O[C@H]5C[C@](C)(O)[C@H](O)[C@@H](C)O5)[C@@H](O)[C@@H](C)O4)[C@@H](O)[C@@H](C)O3)C(=O)C3=C(C=C4C=C(O[C@H]5C[C@@H](O[C@H]6C[C@@H](O)[C@H](O)[C@@H](C)O6)[C@H](O)[C@@H](C)O5)C(C)=C(O)C4=C3O)C[C@@H]12
- NADP(+) (MNXM5; chebi:58349), C21H25N7O17P3, charge -3, SMILES NC(=O)C1=CC=C[N+]([C@@H]2O[C@H](COP(=O)([O-])OP(=O)([O-])OC[C@H]3O[C@@H](N4C=NC5=C4N=CN=C5N)[C@H](OP(=O)([O-])[O-])[C@@H]3O)[C@@H](O)[C@H]2O)=C1
- H2O (WATER; mnx:WATER), H2O, charge 0, SMILES [H]O[H]
EC numbers: 1.14.13.-

The same reaction in each source database:
- ModelSEED rxn23631 (premithramycin B monooxygenase; RXN-13382.c): NADPH + O2 + 2 H+ + Premithramycin B = H2O + NADP + premithramycin B lactone
